Lithium Carbonate
Homo sapiens, Comparative Toxicogenomics Database, MeSH D016651

Lithium Carbonate results in increased expression of mRNA:
- CXCL8 (PMID 29594315)

Lithium Carbonate results in decreased expression of mRNA:
- IL1B (PMID 29594315)

Lithium Carbonate results in increased expression of protein:
- PTH (PMID 18234408)

Interactions in context:
- [Lithium Carbonate co-treated with lipopolysaccharide, E. coli O26-B6] results in decreased expression of CXCL8 mRNA (PMID 29594315)
- [Lithium Carbonate co-treated with Ionomycin co-treated with Tetradecanoylphorbol Acetate] results in increased expression of IFNG mRNA (PMID 29594315)
- [Lithium Carbonate co-treated with Ionomycin co-treated with Tetradecanoylphorbol Acetate] results in decreased expression of IL2 mRNA (PMID 29594315)

Effects on cell and tissue processes:
- Lithium Carbonate results in increased positive regulation of urine volume, in Urine (PMID 996199)
- Lithium Carbonate affects regulation of heart rate, in Heart (PMID 218467)
